MNXR189017: W hydroxy testosterone exchange

Reaction: 19-hydroxytestosterone (MNXM1104220) [side 1] = 19-hydroxytestosterone (MNXM1104220) [side 2]
Mass and charge balanced. Transport between compartments.
Compounds:
- 19-hydroxytestosterone (MNXM1104220; chebi:798), C19H28O3, charge 0, SMILES C[C@]12CC[C@H]3[C@@H](CCC4=CC(=O)CC[C@@]43CO)[C@@H]1CC[C@@H]2O

The same reaction in each source database:
- BiGG EX_whtststerone_e (W hydroxy testosterone exchange): W hydroxy testosterone; 19-Hydroxytestosterone [model boundary] = W hydroxy testosterone; 19-Hydroxytestosterone [extracellular]
- BiGG WHTSTSTERONEte (Omega hydroxy testosterone transport): W hydroxy testosterone; 19-Hydroxytestosterone [extracellular] = W hydroxy testosterone; 19-Hydroxytestosterone [cytosol]
- BiGG WHTSTSTERONEtr (Omega Hydroxy Testosterone Transport): W hydroxy testosterone; 19-Hydroxytestosterone [endoplasmic reticulum] = W hydroxy testosterone; 19-Hydroxytestosterone [cytosol]
- VMH WHTSTSTERONEte: w hydroxy testosterone [cytosol] => w hydroxy testosterone [extracellular]
- VMH WHTSTSTERONEtr: w hydroxy testosterone [cytosol] => w hydroxy testosterone [endoplasmic reticulum]
